T-box(Thr) regulon
Herpetosiphon aurantiacus ATCC 23779, RegPrecise 3

Biological process: Amino acid metabolism
Effector: Thr-tRNA
Regulator family: RF00230
Regulog: T-box(Thr) - Chloroflexia
Regulator type: RNA regulatory element
Size: 3 genes in 1 operons
Method: comparative genomics reconstruction; positions are relative to the first gene's start codon

Regulated operons:
- Haur_2852-Haur_2851-thrS. Element: TAACCCAACTGTGAT... at -287 (score 58.5). Genes: Haur_2852: hypothetical protein; Haur_2851: hypothetical protein; thrS (Haur_2850): Threonyl-tRNA synthetase (EC 6.1.1.3).
